Participants:
- 1-hexadecanoyl-2-(9Z-octadecenoyl)-sn-glycero-3-phosphocholine: CHEBI:73001; formula C42H82NO8P, charge 0; SMILES CCCCCCCC/C=C\CCCCCCCC(=O)O[C@H](COC(=O)CCCCCCCCCCCCCCC)COP(=O)([O-])OCC[N+](C)(C)C
- N-(acetyl)-sphing-4-enine [N-acetylsphingosine]: CHEBI:46979; formula C20H39NO3, charge 0; SMILES CCCCCCCCCCCCC/C=C/[C@@H](O)[C@H](CO)NC(C)=O
- 1-hexadecanoyl-N-(acetyl)-sphing-4-enine [1-O-palmitoyl-N-acetylsphingosine]: CHEBI:76077; formula C36H69NO4, charge 0; SMILES CCCCCCCCCCCCC/C=C/[C@@H](O)[C@H](COC(=O)CCCCCCCCCCCCCCC)NC(C)=O
- 2-(9Z-octadecenoyl)-sn-glycero-3-phosphocholine [2-oleoyl-sn-glycero-3-phosphocholine]: CHEBI:76071; formula C26H52NO7P, charge 0; SMILES CCCCCCCC/C=C\CCCCCCCC(=O)O[C@H](CO)COP(=O)([O-])OCC[N+](C)(C)C
Reaction SMILES (left to right): CCCCCCCC/C=C\CCCCCCCC(=O)O[C@H](COC(=O)CCCCCCCCCCCCCCC)COP(=O)([O-])OCC[N+](C)(C)C.CCCCCCCCCCCCC/C=C/[C@@H](O)[C@H](CO)NC(C)=O>>CCCCCCCCCCCCC/C=C/[C@@H](O)[C@H](COC(=O)CCCCCCCCCCCCCCC)NC(C)=O.CCCCCCCC/C=C\CCCCCCCC(=O)O[C@H](CO)COP(=O)([O-])OCC[N+](C)(C)C
Status: approved, chemically balanced.

Enzymes curated in Swiss-Prot (5 proteins, 5 organisms):
- Mus musculus (Mouse): Pla2g15, Lysosomal phospholipase A and acyltransferase (Q8VEB4; physiological direction left-to-right; experimental; PMID:16837646)
- Bos taurus (Bovine): PLA2G15, Lysosomal phospholipase A and acyltransferase (Q8WMP9; physiological direction left-to-right; by similarity)
- Canis lupus familiaris (Dog) (Canis familiaris): PLA2G15, Lysosomal phospholipase A and acyltransferase (Q6XPZ3; physiological direction left-to-right; by similarity)
- Homo sapiens (Human): PLA2G15, Lysosomal phospholipase A and acyltransferase (Q8NCC3; physiological direction left-to-right; by similarity)
- Rattus norvegicus (Rat): Pla2g15, Lysosomal phospholipase A and acyltransferase (Q675A5; physiological direction left-to-right; by similarity)

Literature: PMID:16837646

These participants make up RHEA:38759: 1-hexadecanoyl-2-(9Z-octadecenoyl)-sn-glycero-3-phosphocholine + N-(acetyl)-sphing-4-enine = 1-hexadecanoyl-N-(acetyl)-sphing-4-enine + 2-(9Z-octadecenoyl)-sn-glycero-3-phosphocholine
